Mir23b (MGI:MGI:2676898)
GO-CAM causal activity model. Organism: Mus musculus.

Annotated activities:
- Mir23b acts causally upstream of or within myelination [direct assay: PMID 20805985]
- Mir23b acts causally upstream of or within regulation of semaphorin-plexin signaling pathway [mutant phenotype: PMID 21536891]
- Mir23b acts causally upstream of or within cellular response to lipopolysaccharide [direct assay: PMID 18762567]
- Mir23b acts causally upstream of or within retina vasculature development in camera-type eye [mutant phenotype: PMID 21536891]
- Mir23b acts causally upstream of or within regulation of gene expression [mutant phenotype: PMID 21536891]
- Mir23b acts causally upstream of or within long-term synaptic potentiation [expression pattern: PMID 25858512]
- Mir23b acts causally upstream of or within sensory perception of sound [expression pattern: PMID 23646144]
- Mir23b acts causally upstream of or within positive regulation of angiogenesis [mutant phenotype: PMID 21536891]
- Mir23b acts causally upstream of or within ossification [direct assay: PMID 25751060]